Organism: Homo sapiens
Source: OmniPath curated transcription factor targets

Targets, with the resources that list them (5):
- IBSP (integrin binding sialoprotein): CollecTRI, DoRothEA, GEREDB, NTNU.Curated, Pavlidis2021, TRRUST; PMID 16000302, 16949358, 22492284, 23485603
- IGFBP3 (insulin like growth factor binding protein 3): CollecTRI, DoRothEA, GEREDB, TRRUST; PMID 17278996
- IRS2 (insulin receptor substrate 2): CollecTRI, DoRothEA, ExTRI, TRRUST; PMID 21045156
- MYC (MYC proto-oncogene, bHLH transcription factor): CollecTRI, DoRothEA, ExTRI, Pavlidis2021, SIGNOR, TRRUST; PMID 19497851
- SPP1 (secreted phosphoprotein 1): CollecTRI, SIGNOR, TFactS; PMID 17335796, 20587945, 20965237, 21276840

Transcription factor: DLX5 (distal-less homeobox 5)
